Kinetic measurements of one enzymatic reaction
Oryza sativa: beta-glucosidase (EC 3.2.1.21), BGLU7 (Q75I93). Source: Beta-glucosidase, exo-beta-glucanase and pyridoxine transglucosylase activities of rice BGlu1 (PMID 14692878).
  forward direction; rate law Michaelis-Menten; recombinant; pH 5, 30 °C; kcat/Km(Cellobiose) 50 ± 2 M^-1 s^-1, kcat 1.52 ± 0.13 s^-1, Km(Cellobiose) 0.0315 ± 0.0016 M

Reaction: H2O + Cellobiose <-> 2 D-Glucose (SABIO-RK)